Pathway: L-methionine biosynthesis via salvage pathway
Organism: Listeria monocytogenes serotype 4b (strain F2365)

Class: Amino-acid biosynthesis

Sub-pathway: S-methyl-5-thio-alpha-D-ribose 1-phosphate from S-methyl-5'-thioadenosine (hydrolase route)
Step 1 of 2: 5'-methylthioadenosine/S-adenosylhomocysteine nucleosidase, gene mtnN (LMOf2365_1513), UniProt Q71ZH6, EC 3.2.2.9
  S-adenosyl-L-homocysteine + H2O = S-(5-deoxy-D-ribos-5-yl)-L-homocysteine + adenine [RHEA:17805]
  S-methyl-5'-thioadenosine + H2O = 5-(methylsulfanyl)-D-ribose + adenine [RHEA:13617]
  5'-deoxyadenosine + H2O => 5-deoxy-D-ribose + adenine [RHEA:29859]
  Evidence for the pathway: by sequence model
